Reaction: 2'-deoxyuridine 5'-monophosphate phosphohydrolase
KEGG reaction R02102

## Equation
dUMP + H2O <=> Deoxyuridine + Orthophosphate

## Compounds
  H2O (C00001, H2O)
  Orthophosphate (C00009, H3PO4)
  dUMP (C00365, C9H13N2O8P)
  Deoxyuridine (C00526, C9H12N2O5)

## Substrate-product pairs
  dUMP / Deoxyuridine (RC00017)

## Pathways
  Pyrimidine metabolism (map00240)
  Metabolic pathways (map01100)
  Nucleotide metabolism (map01232)

## Enzymes
  5'-nucleotidase (EC 3.1.3.5)
  5'-deoxynucleotidase (EC 3.1.3.89)
  (EC 3.1.3.-)

## Orthologs
  5'-nucleotidase (K01081): human NT5C1B-RDH14, NT5C3B, NT5C2, NT5DC4, NT5C, NT5E, NT5C3A, NT5M, NT5C1A, NT5C1B
  5'-nucleotidase (nagD, K02566): E. coli umpH
  5'/3'-nucleotidase (surE, K03787): Arabidopsis AT1G72880, AT4G14930; E. coli umpG
  5'-nucleotidase (yfdR, K06952): E. coli yfdR
  5'-deoxynucleotidase (YGK1, HDDC2, K07023): human HDDC2; budding yeast YBR242W, YGK1; Arabidopsis AT1G26160, AT2G23820
  2',3'-cyclic-nucleotide 2'-phosphodiesterase / 3'-nucleotidase / 5'-nucleotidase (yfkN, K08693)
  5'-deoxynucleotidase (yfbR, K08722): E. coli yfbR
  pyrimidine 5'-nucleotidase (yjjG, K08723): E. coli yjjG
  5'-nucleotidase / UDP-sugar diphosphatase (ushA, K11751): E. coli ushA
  5'-nucleotidase (NT5E, CD73, K19970): human NT5E
  pyrimidine 5'-nucleotidase (pynA, K25434)

## Cross-references
  RHEA: 29358
